Glycerophospholipid metabolism (KEGG pathway; reactions matched in BKMS-react)

- phosphatidylglycerophosphatase (EC 3.1.3.27) [Homo sapiens PTPMT1; Mus musculus Ptpmt1; Saccharomyces cerevisiae S288C GEP4; Escherichia coli K-12 pgpA, pgpB, pgpC; Arabidopsis thaliana PGPP1, PTPMT1, PTPMT2; Bacillus subtilis subsp. subtilis str. 168 pgpB, pgpP]: phosphatidylglycerophosphate + H2O = phosphatidylglycerol + phosphate
   note: natural substrates, generic
   ids: KEGG R02029; MetaCyc PGPPHOSPHA-RXN; BRENDA BR11741,BS446527
- glycerophosphocholine phosphodiesterase (EC 3.1.4.2) [Homo sapiens GDPD5, GPCPD1; Mus musculus Gdpd5, Gpcpd1; Saccharomyces cerevisiae S288C GDE1]; glycerophosphoinositol glycerophosphodiesterase (EC 3.1.4.44) [Homo sapiens GDE1; Mus musculus Gde1]; glycerophosphodiester phosphodiesterase (EC 3.1.4.46) [Escherichia coli K-12 glpQ, ugpQ; Arabidopsis thaliana GDPD1, GDPD2, GDPD3, GDPD4, GDPD5, GDPD6, GDPDL1, GDPDL3, GDPDL4, GDPDL5, GDPDL6, GDPDL7; Bacillus subtilis subsp. subtilis str. 168 glpQ, yhdW]: sn-glycero-3-phosphocholine + H2O = choline + sn-glycerol 3-phosphate
   note: natural substrates
   ids: KEGG R01030; MetaCyc 3.1.4.2-RXN; SABIO-RK 1318; BRENDA BR11752
- acetylcholinesterase (EC 3.1.1.7) [Homo sapiens ACHE; Mus musculus Ache]; cholinesterase (EC 3.1.1.8) [Homo sapiens BCHE; Mus musculus Bche]: acetylcholine + H2O = choline + acetate
   note: natural substrates
   ids: KEGG R01026; MetaCyc ACETYLCHOLINESTERASE-RXN; SABIO-RK 1314; BRENDA BR12743
- phosphatidate phosphatase (EC 3.1.3.4) [Homo sapiens LPIN1, LPIN2, LPIN3, PLPP1, PLPP2, PLPP3, PLPP4, PLPP5; Mus musculus Lpin1, Lpin2, Lpin3, Plpp1, Plpp2, Plpp3, Plpp4, Plpp5; Saccharomyces cerevisiae S288C APP1, DPP1, LPP1, PAH1; Escherichia coli K-12 pgpB; Arabidopsis thaliana PAH1, PAH2]; phospholipase C (EC 3.1.4.3) [Homo sapiens SMPD1, PHOSPHO1, SGMS1, SGMS2; Mus musculus Smpd1, Phospho1, Sgms1, Sgms2; Arabidopsis thaliana NPC4, NPC5]: a 1,2-diacylglycerol 3-phosphate + H2O = a 1,2-diacyl-sn-glycerol + phosphate
   note: following after R09644 (ec 3.1.3.81); natural substrates, generic
   ids: KEGG R02239; MetaCyc PHOSPHATIDATE-PHOSPHATASE-RXN; BRENDA BR15942,BS446013
- glycerol 2-dehydrogenase (NADP+) (EC 1.1.1.156) [Saccharomyces cerevisiae S288C GCY1]; indole-3-acetaldehyde reductase (NADPH) (EC 1.1.1.191); alcohol dehydrogenase (NADP+) (EC 1.1.1.2) [Homo sapiens AKR1A1, AKR7A3; Mus musculus Akr1a1; Saccharomyces cerevisiae S288C ADH6, ADH7, YPR1; Escherichia coli K-12 ahr, dkgA, dkgB, gpr, yahK, yeaE, yqhD]; aldose reductase (EC 1.1.1.21) [Homo sapiens AKR1B1; Mus musculus Akr1b7, Akr1b8, Akr1b1; Saccharomyces cerevisiae S288C GRE3]; sn-glycerol-1-phosphate dehydrogenase (EC 1.1.1.261) [Bacillus subtilis subsp. subtilis str. 168 egsA]; glucose-6-phosphate dehydrogenase (NADP+) (EC 1.1.1.49) [Homo sapiens G6PD; Mus musculus G6pdx, G6pd2; Saccharomyces cerevisiae S288C ZWF1; Escherichia coli K-12 zwf; Arabidopsis thaliana G6PD1, G6PD2, G6PD3, G6PD5, G6PD6; Bacillus subtilis subsp. subtilis str. 168 zwf]; glycerol-3-phosphate dehydrogenase (NAD+) (EC 1.1.1.8) [Homo sapiens GPD1L, GPD1; Mus musculus Gpd1l, Gpd1; Saccharomyces cerevisiae S288C GPD1, GPD2; Arabidopsis thaliana DHAPRD, GLY1, At3g07690, GPDHC1]; glycerol-3-phosphate dehydrogenase [NAD(P)+] (EC 1.1.1.94) [Escherichia coli K-12 gpsA; Bacillus subtilis subsp. subtilis str. 168 gpsA]; trans-1,2-dihydrobenzene-1,2-diol dehydrogenase (EC 1.3.1.20) [Homo sapiens AKR1C1, AKR1C2, DHDH; Mus musculus Dhdh]: sn-glycerol 1-phosphate + NADP+ = glycerone phosphate + NADPH + H+
   note: NAD+ (see R00842); see NADH (R05679); natural substrates
   ids: KEGG R00844,R05680; MetaCyc 1.1.1.261-RXN,GLYC3PDEHYDROGBIOSYN-RXN; SABIO-RK 1184,5276; BRENDA BR22612,BR29350
- alcohol dehydrogenase (EC 1.1.1.1) [Homo sapiens ADH1A, ADH1B, ADH1C, ADH6, ADH7, ADH5; Mus musculus Adh1, Adh7, Adh5; Saccharomyces cerevisiae S288C ADH1, ADH2, ADH3, ADH4, ADH5, SFA1; Escherichia coli K-12 yiaY, adhE, adhP, eutG, frmA; Arabidopsis thaliana ADH1, At1g22430, At1g22440, At1g32780, At1g64710, At4g22110, At5g24760, At5g42250, ADH2]; sn-glycerol-1-phosphate dehydrogenase (EC 1.1.1.261) [Bacillus subtilis subsp. subtilis str. 168 egsA]; glycerol-3-phosphate dehydrogenase (NAD+) (EC 1.1.1.8) [Homo sapiens GPD1L, GPD1; Mus musculus Gpd1l, Gpd1; Saccharomyces cerevisiae S288C GPD1, GPD2; Arabidopsis thaliana DHAPRD, GLY1, At3g07690, GPDHC1]; glycerol-3-phosphate dehydrogenase [NAD(P)+] (EC 1.1.1.94) [Escherichia coli K-12 gpsA; Bacillus subtilis subsp. subtilis str. 168 gpsA]; glycerol-3-phosphate dehydrogenase (EC 1.1.5.3) [Homo sapiens GPD2; Mus musculus Gpd2; Saccharomyces cerevisiae S288C GUT2; Escherichia coli K-12 glpA, glpB, glpD; Arabidopsis thaliana SDP6; Bacillus subtilis subsp. subtilis str. 168 glpD]: sn-glycerol 1-phosphate + NAD+ = glycerone phosphate + NADH + H+
   note: NADP+ (ec 1.1.1.94, see R00844); see R05680 (NADPH); natural substrates
   ids: KEGG R00842,R05679; MetaCyc 1.1.1.261-RXN_WOP,1.1.1.8-RXN,GLYC3PDEHYDROGBIOSYN-RXN_WOP; SABIO-RK 1183,5275; BRENDA BR22612_WOP,BR29339,BS373321
- phosphoglycerol geranylgeranyltransferase (EC 2.5.1.41): geranylgeranyl diphosphate + sn-glycerol 1-phosphate = diphosphate + 3-(O-geranylgeranyl)-sn-glycerol 1-phosphate
   note: natural substrates
   ids: KEGG R04158; MetaCyc 2.5.1.41-RXN; BRENDA BR47545
- phosphatidylserine decarboxylase (EC 4.1.1.65) [Homo sapiens PISD; Mus musculus Pisd; Saccharomyces cerevisiae S288C PSD1, PSD2; Escherichia coli K-12 psd; Arabidopsis thaliana PSD1, PSD2, PSD3; Bacillus subtilis subsp. subtilis str. 168 psd]: phosphatidyl-L-serine = phosphatidylethanolamine + CO2
   note: natural substrates
   ids: KEGG R02055; MetaCyc PHOSPHASERDECARB-RXN; SABIO-RK 2072; BRENDA BR326
- phosphoethanolamine N-methyltransferase (EC 2.1.1.103) [Arabidopsis thaliana NMT1, NMT2, NMT3]: S-adenosyl-L-methionine + ethanolamine phosphate = S-adenosyl-L-homocysteine + N-methylethanolamine phosphate
   note: natural substrates
   ids: KEGG R02037; MetaCyc 2.1.1.103-RXN; SABIO-RK 2059; BRENDA BR43862
- phosphatidylethanolamine N-methyltransferase (EC 2.1.1.17) [Homo sapiens PEMT; Mus musculus Pemt; Saccharomyces cerevisiae S288C CHO2, OPI3]: S-adenosyl-L-methionine + phosphatidylethanolamine = S-adenosyl-L-homocysteine + phosphatidyl-N-methylethanolamine
   note: natural substrates
   ids: KEGG R02056; MetaCyc 2.1.1.17-RXN; SABIO-RK 2073; BRENDA BR43883
- phosphatidyl-N-methylethanolamine N-methyltransferase (EC 2.1.1.71) [Homo sapiens PEMT; Mus musculus Pemt; Saccharomyces cerevisiae S288C OPI3; Arabidopsis thaliana PLMT]; phosphoethanolamine N-methyltransferase (EC 2.1.1.103) [Arabidopsis thaliana NMT1, NMT2, NMT3]; methylene-fatty-acyl-phospholipid synthase (EC 2.1.1.16); phosphatidylethanolamine N-methyltransferase (EC 2.1.1.17) [Homo sapiens PEMT; Mus musculus Pemt; Saccharomyces cerevisiae S288C CHO2, OPI3]: S-adenosyl-L-methionine + phosphatidyl-N-methylethanolamine = S-adenosyl-L-homocysteine + phosphatidyl-N-dimethylethanolamine
   note: subsequently R01320; natural substrates
   ids: KEGG R03424; MetaCyc 2.1.1.71-RXN; SABIO-RK 3222; BRENDA BR43914
- phosphoethanolamine N-methyltransferase (EC 2.1.1.103) [Arabidopsis thaliana NMT1, NMT2, NMT3]: S-adenosyl-L-methionine + 2-(methylamino)ethyl phosphate = S-adenosyl-L-homocysteine + 2-(dimethylamino)ethyl phosphate
   note: natural substrates
   ids: KEGG R06868; MetaCyc RXN-5642; BRENDA BS319571
- phosphoethanolamine N-methyltransferase (EC 2.1.1.103) [Arabidopsis thaliana NMT1, NMT2, NMT3]: S-adenosyl-L-methionine + phosphodimethylethanolamine = S-adenosyl-L-homocysteine + phosphocholine
   note: natural substrates
   ids: KEGG R06869; MetaCyc RXN-5643; SABIO-RK 6444; BRENDA BS319572
- phosphatidyl-N-methylethanolamine N-methyltransferase (EC 2.1.1.71) [Homo sapiens PEMT; Mus musculus Pemt; Saccharomyces cerevisiae S288C OPI3; Arabidopsis thaliana PLMT]; methylene-fatty-acyl-phospholipid synthase (EC 2.1.1.16); phosphatidylethanolamine N-methyltransferase (EC 2.1.1.17) [Homo sapiens PEMT; Mus musculus Pemt; Saccharomyces cerevisiae S288C CHO2, OPI3]: S-adenosyl-L-methionine + phosphatidyl-N,N-dimethylethanolamine = S-adenosyl-L-homocysteine + phosphatidylcholine
   note: natural substrates
   ids: KEGG R01320; MetaCyc RXN4FS-2; SABIO-RK 1534; BRENDA BS319863
- no enzyme assigned: 1,2-Diacyl-sn-glycerol + S-Adenosyl-L-methionine <=> Diacylglycerylhomoserine + 5'-Methylthioadenosine
   note: S-adenosylmethionine-diacylglycerol 3-amino-3-carboxypropyl transferase; natural substrates, generic
   ids: KEGG R09072; MetaCyc RXN-12347
- no enzyme assigned;  (EC 2.1.1.M42): Diacylglycerylhomoserine + 3 S-Adenosyl-L-methionine <=> Diacylglyceryl-N,N,N-trimethylhomoserine + 3 S-Adenosyl-L-homocysteine
   note: S-adenosylmethionine-diacylglycerolhomoserine-N-methyltransferase   three-step reaction; natural substrates, generic
   ids: KEGG R09073; MetaCyc RXN-12348
- glycerol-3-phosphate 1-O-acyltransferase (EC 2.3.1.15) [Homo sapiens GPAM, GPAT2, GPAT3, GPAT4; Mus musculus Gpam, Gpat2, Gpat3, Gpat4; Saccharomyces cerevisiae S288C SCT1, GPT2; Escherichia coli K-12 plsB, plsY; Arabidopsis thaliana GPAT1, GPAT2, GPAT3, GPAT5, GPAT7, GPAT8, GPAT9, ATS1]: an acyl-CoA + sn-glycerol 3-phosphate = CoA + a 1-acyl-sn-glycerol 3-phosphate
   note: natural substrates, generic
   ids: KEGG R00851; MetaCyc RXN-1381; BRENDA BR44007
- glycerol-3-phosphate 1-O-acyltransferase (EC 2.3.1.15) [Homo sapiens GPAM, GPAT2, GPAT3, GPAT4; Mus musculus Gpam, Gpat2, Gpat3, Gpat4; Saccharomyces cerevisiae S288C SCT1, GPT2; Escherichia coli K-12 plsB, plsY; Arabidopsis thaliana GPAT1, GPAT2, GPAT3, GPAT5, GPAT7, GPAT8, GPAT9, ATS1]; glycerol-3-phosphate 2-O-acyltransferase (EC 2.3.1.198) [Arabidopsis thaliana GPAT4, GPAT6]: an acyl-CoA + sn-glycerol 3-phosphate = CoA + a 2-acyl-sn-glycerol 3-phosphate
   note: natural substrates, generic
   ids: KEGG R06872; MetaCyc RXN-13112; BRENDA BR50119
- 1-acylglycerophosphocholine O-acyltransferase (EC 2.3.1.23) [Homo sapiens LPCAT4, MBOAT1, MBOAT2, LPCAT3, LPCAT1, LPCAT2, PRDX6; Mus musculus Lpcat4, Mboat1, Mboat2, Lpcat3, Lpcat1, Lpcat2, Prdx6; Saccharomyces cerevisiae S288C ALE1, SLC1; Arabidopsis thaliana LPEAT1, LPEAT2, LPCAT1, LPCAT2]: acyl-CoA + 1-acyl-sn-glycero-3-phosphocholine = CoA + 1,2-diacyl-sn-glycero-3-phosphocholine
   note: natural substrates
   ids: KEGG R01318; MetaCyc 2.3.1.23-RXN; SABIO-RK 1532; BRENDA BR44022,BS454311
- acyl-[acyl-carrier-protein]-phospholipid O-acyltransferase (EC 2.3.1.40) [Escherichia coli K-12 aas]: acyl-[acyl-carrier protein] + O-(2-acyl-sn-glycero-3-phospho)-ethanolamine = [acyl-carrier protein] + O-(1,2-diacyl-sn-glycero-3-phospho)ethanolamine
   note: natural substrates, generic, protein
   ids: KEGG R04864; MetaCyc ACYLGPEACYLTRANS-RXN; BRENDA BR44041
- phosphatidylcholine-sterol O-acyltransferase (EC 2.3.1.43) [Homo sapiens LCAT; Mus musculus Lcat]: phosphatidylcholine + a sterol = 1-acylglycerophosphocholine + a sterol ester
   note: general reaction; natural substrates
   ids: KEGG R02114; MetaCyc 2.3.1.43-RXN; SABIO-RK 2104; BRENDA BR44044
- 2-acylglycerol-3-phosphate O-acyltransferase (EC 2.3.1.52): acyl-CoA + 2-acyl-sn-glycerol 3-phosphate = CoA + 1,2-diacyl-sn-glycerol 3-phosphate
   note: natural substrates, generic
   ids: KEGG R02242; MetaCyc 2-ACYL2.3.1.15-RXN; BRENDA BR44054
- choline O-acetyltransferase (EC 2.3.1.6) [Homo sapiens CHAT; Mus musculus Chat]; carnitine O-acetyltransferase (EC 2.3.1.7) [Homo sapiens CRAT; Mus musculus Crat; Saccharomyces cerevisiae S288C YAT1, CAT2, YAT2]: acetyl-CoA + choline = CoA + O-acetylcholine
   note: natural substrates
   ids: KEGG R01023; MetaCyc CHOLINE-O-ACETYLTRANSFERASE-RXN; SABIO-RK 1312; BRENDA BR44061
- 2-acylglycerophosphocholine O-acyltransferase (EC 2.3.1.62) [Homo sapiens LPGAT1; Mus musculus Lpgat1]: acyl-CoA + 2-acyl-sn-glycero-3-phosphocholine = CoA + phosphatidylcholine
   note: natural substrates, generic
   ids: KEGG R01319; MetaCyc 2.3.1.62-RXN; BRENDA BR44063
- phospholipase A1 (EC 3.1.1.32) [Homo sapiens ABHD3, DDHD1, LIPC, LIPG, LPL, PLA2G15, PLAAT1, PLAAT2, PLAAT3, PLAAT4, PLAAT5; Mus musculus Abhd3, Ddhd1, Lipc, Lipg, Lpl, Pla2g15, Plaat1, Plaat3, Plaat5; Escherichia coli K-12 pldA; Arabidopsis thaliana LCAT3, DAD1, DGL, PLIP1, PLIP2, PLIP3]; lysophospholipase (EC 3.1.1.5) [Homo sapiens LIPC, ASPG, PLA2G4A, PLA2G4B, PLA2G4C, PLA2G15, PLB1, PNPLA6, PNPLA7, PNPLA8, PLA2G6; Mus musculus Lipc, Aspg, Pla2g4a, Pla2g4b, Pla2g4c, Pla2g15, Plb1, Pnpla6, Pnpla7, Pnpla8, Pla2g6; Saccharomyces cerevisiae S288C NTE1, PLB1, PLB2, PLB3; Escherichia coli K-12 pldB, tesA]: 2-acyl-sn-glycero-3-phosphocholine + H2O = fatty acid + glycerophosphocholine
   note: natural substrates
   ids: KEGG R02747; BRENDA BS73220
- geranylgeranylglycerol-phosphate geranylgeranyltransferase (EC 2.5.1.42): geranylgeranyl diphosphate + 3-(O-geranylgeranyl)-sn-glycerol 1-phosphate = diphosphate + 2,3-bis-(O-geranylgeranyl)-sn-glycerol 1-phosphate
   note: natural substrates
   ids: KEGG R04520; MetaCyc 2.5.1.42-RXN; BRENDA BR47546,BS355325
- ethanolamine-phosphate cytidylyltransferase (EC 2.7.7.14) [Homo sapiens PCYT2; Mus musculus Pcyt2; Saccharomyces cerevisiae S288C ECT1; Arabidopsis thaliana PECT1]; choline-phosphate cytidylyltransferase (EC 2.7.7.15) [Homo sapiens PCYT1A, PCYT1B; Mus musculus Pcyt1a, Pcyt1b; Saccharomyces cerevisiae S288C PCT1; Arabidopsis thaliana CCT1, CCT2]: CTP + ethanolamine phosphate = diphosphate + CDP-ethanolamine
   note: natural substrates
   ids: KEGG R02038; MetaCyc 2.7.7.14-RXN; SABIO-RK 2060; BRENDA BR47863
- choline-phosphate cytidylyltransferase (EC 2.7.7.15) [Homo sapiens PCYT1A, PCYT1B; Mus musculus Pcyt1a, Pcyt1b; Saccharomyces cerevisiae S288C PCT1; Arabidopsis thaliana CCT1, CCT2]; N-methylphosphoethanolamine cytidylyltransferase (EC 2.7.7.57): CTP + phosphocholine = diphosphate + CDP-choline
   note: natural substrates
   ids: KEGG R01890; MetaCyc 2.7.7.15-RXN; SABIO-RK 1949; BRENDA BR47864
- phosphatidate cytidylyltransferase (EC 2.7.7.41) [Homo sapiens CDS1, CDS2, TAMM41; Mus musculus Cds1, Cds2, Tamm41; Saccharomyces cerevisiae S288C CDS1, TAM41; Escherichia coli K-12 cdsA, ynbB; Arabidopsis thaliana CDS1, CDS2, CDS3, CDS4, CDS5; Bacillus subtilis subsp. subtilis str. 168 cdsA]: CTP + phosphatidate = diphosphate + CDP-diacylglycerol
   note: natural substrates
   ids: KEGG R01799; MetaCyc CDPDIGLYSYN-RXN; SABIO-RK 336; BRENDA BR47885
- L-glutamine-phosphate cytidylyltransferase (EC 2.7.7.103); glycerol-3-phosphate cytidylyltransferase (EC 2.7.7.39) [Bacillus subtilis subsp. subtilis str. 168 tagD]: CTP + sn-glycerol 3-phosphate = diphosphate + CDP-glycerol
   note: natural substrates
   ids: KEGG R00856; MetaCyc 2.7.7.39-RXN; BRENDA BR48081,BS359875
- CDP-2,3-bis-(O-geranylgeranyl)-sn-glycerol synthase (EC 2.7.7.67): CTP + 2,3-bis-(O-geranylgeranyl)-sn-glycerol 1-phosphate = diphosphate + CDP-2,3-bis-(O-geranylgeranyl)-sn-glycerol
   note: natural substrates
   ids: KEGG R08966; MetaCyc RXN-9995; BRENDA BR48395,BS430074
- serine-phosphoethanolamine synthase (EC 2.7.8.4): CDP-ethanolamine + L-serine = CMP + L-serine-phosphoethanolamine
   note: natural substrates
   ids: KEGG R02563; MetaCyc SERINE-PHOSPHOETHANOLAMINE-SYNTHASE-RXN; BRENDA BR47911
- archaetidylserine synthase (EC 2.7.8.38); CDP-diacylglycerol-serine O-phosphatidyltransferase (EC 2.7.8.8) [Saccharomyces cerevisiae S288C CHO1; Escherichia coli K-12 pssA; Bacillus subtilis subsp. subtilis str. 168 pssA]: CDP-diacylglycerol + L-serine = CMP + (3-sn-phosphatidyl)-L-serine
   note: natural substrates, generic
   ids: KEGG R01800; MetaCyc PHOSPHASERSYN-RXN; BRENDA BR47912
- L-serine-phosphatidylethanolamine phosphatidyltransferase (EC 2.7.8.29) [Homo sapiens PTDSS1, PTDSS2; Mus musculus Ptdss1, Ptdss2; Arabidopsis thaliana PSS1]: L-1-phosphatidylethanolamine + L-serine = L-1-phosphatidylserine + ethanolamine
   note: natural substrates, generic
   ids: KEGG R07376; MetaCyc RXN-1382; BRENDA BR49243
- L-serine-phosphatidylethanolamine phosphatidyltransferase (EC 2.7.8.29) [Homo sapiens PTDSS1, PTDSS2; Mus musculus Ptdss1, Ptdss2; Arabidopsis thaliana PSS1]; phospholipase D (EC 3.1.4.4) [Homo sapiens ENPP2, PLD1, PLD2; Mus musculus Enpp2, Pld1, Pld2; Saccharomyces cerevisiae S288C SPO14; Arabidopsis thaliana PLDALPHA1, PLDALPHA2, PLDALPHA3, PLDALPHA4, PLDBETA1, PLDBETA2, PLDDELTA, PLDGAMMA1, PLDGAMMA2, PLDGAMMA3, PLDZETA1, PLPZETA2]; no enzyme assigned: phosphatidylcholine + L-serine = phosphatidylserine + choline
   note: This type of reaction has been called the base-exchange reaction. It has been detected in bacteria, animals and a few plants |CITS: [11947113]|.; natural substrates, generic
   ids: KEGG R07377; MetaCyc RXN-10638; BRENDA BS393226
- CDP-diacylglycerol-inositol 3-phosphatidyltransferase (EC 2.7.8.11) [Homo sapiens CDIPT; Mus musculus Cdipt; Saccharomyces cerevisiae S288C PIS1; Arabidopsis thaliana PIS1, PIS2]: CDP-diacylglycerol + myo-inositol = CMP + 1-phosphatidyl-1D-myo-inositol
   note: natural substrates
   ids: KEGG R01802; MetaCyc 2.7.8.11-RXN; SABIO-RK 1888; BRENDA BR48086
-  (EC 2.7.8); cardiolipin synthase (CMP-forming) (EC 2.7.8.41) [Homo sapiens CRLS1; Mus musculus Crls1; Saccharomyces cerevisiae S288C CRD1; Arabidopsis thaliana CLS]; cardiolipin synthase A (EC 2.7.8.B10): a phosphatidylglycerol + a phosphatidylglycerol = a cardiolipin + glycerol
   note: natural substrates, generic
   ids: KEGG R07390; MetaCyc CARDIOLIPSYN-RXN; BRENDA BR51129
- cardiolipin synthase (CMP-forming) (EC 2.7.8.41) [Homo sapiens CRLS1; Mus musculus Crls1; Saccharomyces cerevisiae S288C CRD1; Arabidopsis thaliana CLS]: a CDP-diacylglycerol + a phosphatidylglycerol = a cardiolipin + CMP
   note: natural substrates
   ids: KEGG R02030; MetaCyc RXN-8141; SABIO-RK 2058; BRENDA BR51131
- glycerophosphocholine phosphodiesterase (EC 3.1.4.2) [Homo sapiens GDPD5, GPCPD1; Mus musculus Gdpd5, Gpcpd1; Saccharomyces cerevisiae S288C GDE1]; glycerophosphodiester phosphodiesterase (EC 3.1.4.46) [Escherichia coli K-12 glpQ, ugpQ; Arabidopsis thaliana GDPD1, GDPD2, GDPD3, GDPD4, GDPD5, GDPD6, GDPDL1, GDPDL3, GDPDL4, GDPDL5, GDPDL6, GDPDL7; Bacillus subtilis subsp. subtilis str. 168 glpQ, yhdW]: glycerophosphoethanolamine + H2O = sn-glycerol 3-phosphate + ethanolamine
   note: natural substrates
   ids: KEGG R01470; MetaCyc RXN-14160; SABIO-RK 397; BRENDA BS360971,BS73881
- serine-ethanolaminephosphate phosphodiesterase (EC 3.1.4.13): serine phosphoethanolamine + H2O = serine + ethanolamine phosphate
   note: natural substrates
   ids: KEGG R02817; BRENDA BR10693
- acylglycerone-phosphate reductase (EC 1.1.1.101) [Homo sapiens DHRS7B; Mus musculus Dhrs7b; Saccharomyces cerevisiae S288C AYR1]: acyldihydroxyacetone phosphate + NADPH = 1-acyl-sn-glycerol 3-phosphate + NADP+
   note: natural substrates
   ids: KEGG R02756; BRENDA BS186951
- acylglycerol lipase (EC 3.1.1.23) [Homo sapiens ABHD12, ABHD2, ABHD6, ABHD16A, LIPE, MGLL; Mus musculus Abhd12, Abhd2, Abhd6, Abhd16a, Lipe, Mgll; Saccharomyces cerevisiae S288C MGL2, YJU3]; phospholipase A1 (EC 3.1.1.32) [Homo sapiens ABHD3, DDHD1, LIPC, LIPG, LPL, PLA2G15, PLAAT1, PLAAT2, PLAAT3, PLAAT4, PLAAT5; Mus musculus Abhd3, Ddhd1, Lipc, Lipg, Lpl, Pla2g15, Plaat1, Plaat3, Plaat5; Escherichia coli K-12 pldA; Arabidopsis thaliana LCAT3, DAD1, DGL, PLIP1, PLIP2, PLIP3]; lysophospholipase (EC 3.1.1.5) [Homo sapiens LIPC, ASPG, PLA2G4A, PLA2G4B, PLA2G4C, PLA2G15, PLB1, PNPLA6, PNPLA7, PNPLA8, PLA2G6; Mus musculus Lipc, Aspg, Pla2g4a, Pla2g4b, Pla2g4c, Pla2g15, Plb1, Pnpla6, Pnpla7, Pnpla8, Pla2g6; Saccharomyces cerevisiae S288C NTE1, PLB1, PLB2, PLB3; Escherichia coli K-12 pldB, tesA]: 2-lysophosphatidylcholine + H2O = glycerophosphocholine + a fatty acid
   note: natural substrates
   ids: KEGG R02746; BRENDA BS390649
- lysophospholipase (EC 3.1.1.5) [Homo sapiens LIPC, ASPG, PLA2G4A, PLA2G4B, PLA2G4C, PLA2G15, PLB1, PNPLA6, PNPLA7, PNPLA8, PLA2G6; Mus musculus Lipc, Aspg, Pla2g4a, Pla2g4b, Pla2g4c, Pla2g15, Plb1, Pnpla6, Pnpla7, Pnpla8, Pla2g6; Saccharomyces cerevisiae S288C NTE1, PLB1, PLB2, PLB3; Escherichia coli K-12 pldB, tesA]: 2-acylglycerophosphoethanolamine + H2O = fatty acid + glycerylphosphoethanolamine
   note: natural substrates
   ids: KEGG R03417; BRENDA BS73292
- lysophospholipase (EC 3.1.1.5) [Homo sapiens LIPC, ASPG, PLA2G4A, PLA2G4B, PLA2G4C, PLA2G15, PLB1, PNPLA6, PNPLA7, PNPLA8, PLA2G6; Mus musculus Lipc, Aspg, Pla2g4a, Pla2g4b, Pla2g4c, Pla2g15, Plb1, Pnpla6, Pnpla7, Pnpla8, Pla2g6; Saccharomyces cerevisiae S288C NTE1, PLB1, PLB2, PLB3; Escherichia coli K-12 pldB, tesA]: 1-acylglycerophosphoethanolamine + H2O = fatty acid + glycerylphosphoethanolamine
   note: natural substrates
   ids: KEGG R03416; BRENDA BS73294
-  (EC 4.3.3): Triethanolamine <=> Diethanolamine + Acetaldehyde
   note: natural substrates
   ids: KEGG R05382
-  (EC 2.3.1): Acyl-CoA + 1-Acyl-sn-glycero-3-phosphoserine <=> CoA + Phosphatidylserine
   note: natural substrates
   ids: KEGG R09035
-  (EC 2.3.1): Acyl-CoA + 1-Acyl-sn-glycero-3-phosphoglycerol <=> CoA + Phosphatidylglycerol
   note: natural substrates
   ids: KEGG R09036
-  (EC 3.1.4); sphingomyelin phosphodiesterase (EC 3.1.4.12) [Homo sapiens SMPD1, ENPP7, SMPD3, SMPD4, SMPD2; Mus musculus Smpd1, Enpp7, Smpd3, Smpd4, Smpd5, Smpd2]; phospholipase C (EC 3.1.4.3) [Homo sapiens SMPD1, PHOSPHO1, SGMS1, SGMS2; Mus musculus Smpd1, Phospho1, Sgms1, Sgms2; Arabidopsis thaliana NPC4, NPC5]: phosphatidylglycerol + H2O = 1,2-sn-diacylglycerol + sn-glycerol-3-phosphate
   note: natural substrates, generic
   ids: KEGG R02027; MetaCyc RXN-10807; BRENDA BS430602
- phosphatidylcholine synthase (EC 2.7.8.24): CDP-diacylglycerol + choline = CMP + phosphatidylcholine
   note: natural substrates, generic
   ids: KEGG R05794; MetaCyc 2.7.8.24-RXN; BRENDA BR37018
- choline kinase (EC 2.7.1.32) [Homo sapiens CHKA, CHKB; Mus musculus Chka, Chkb; Saccharomyces cerevisiae S288C CKI1; Arabidopsis thaliana CK1, At1g74320, At4g09760]; ethanolamine kinase (EC 2.7.1.82) [Homo sapiens CHKA, CHKB, ETNK1, ETNK2; Mus musculus Chka, Chkb, Etnk1, Etnk2; Saccharomyces cerevisiae S288C EKI1; Arabidopsis thaliana EMB1187]: ATP + choline = ADP + phosphocholine
   note: natural substrates
   ids: KEGG R01021; MetaCyc CHOLINE-KINASE-RXN; SABIO-RK 1310; BRENDA BR47772
- glycerol-3-phosphate oxidase (EC 1.1.3.21): sn-glycerol 3-phosphate + O2 = glycerone phosphate + H2O2
   note: natural substrates
   ids: KEGG R00846; MetaCyc GLYCEROL-3-PHOSPHATE-OXIDASE-RXN; SABIO-RK 1186; BRENDA BR29356
- CDP-diacylglycerol-glycerol-3-phosphate 1-phosphatidyltransferase (EC 2.7.8.5) [Homo sapiens PGS1; Mus musculus Pgs1; Saccharomyces cerevisiae S288C PGS1; Escherichia coli K-12 pgsA; Arabidopsis thaliana PGPS1, PGPS2; Bacillus subtilis subsp. subtilis str. 168 pgsA]; CDP-diacylglycerol-serine O-phosphatidyltransferase (EC 2.7.8.8) [Saccharomyces cerevisiae S288C CHO1; Escherichia coli K-12 pssA; Bacillus subtilis subsp. subtilis str. 168 pssA]: CDP-diacylglycerol + sn-glycerol 3-phosphate = CMP + 1-(3-sn-phosphatidyl)-sn-glycerol 3-phosphate
   note: natural substrates
   ids: KEGG R01801; MetaCyc PHOSPHAGLYPSYN-RXN; SABIO-RK 276; BRENDA BR47986,BS358731
- glycerol-3-phosphate dehydrogenase (EC 1.1.5.3) [Homo sapiens GPD2; Mus musculus Gpd2; Saccharomyces cerevisiae S288C GUT2; Escherichia coli K-12 glpA, glpB, glpD; Arabidopsis thaliana SDP6; Bacillus subtilis subsp. subtilis str. 168 glpD]: sn-Glycerol 3-phosphate + FAD <=> Glycerone phosphate + FADH2
   note: natural substrates
   ids: KEGG R00848
- glycerone-phosphate O-acyltransferase (EC 2.3.1.42) [Homo sapiens GNPAT; Mus musculus Gnpat; Saccharomyces cerevisiae S288C SCT1, GPT2]: acyl-CoA + glycerone phosphate = CoA + acylglycerone phosphate
   note: natural substrates
   ids: KEGG R01013; BRENDA BR44043,BS434604
- phospholipase A1 (EC 3.1.1.32) [Homo sapiens ABHD3, DDHD1, LIPC, LIPG, LPL, PLA2G15, PLAAT1, PLAAT2, PLAAT3, PLAAT4, PLAAT5; Mus musculus Abhd3, Ddhd1, Lipc, Lipg, Lpl, Pla2g15, Plaat1, Plaat3, Plaat5; Escherichia coli K-12 pldA; Arabidopsis thaliana LCAT3, DAD1, DGL, PLIP1, PLIP2, PLIP3]; phospholipase A2 (EC 3.1.1.4) [Homo sapiens ABHD3, PLA2G1B, PLA2G4A, PLA2G4B, PLA2G4C, PLA2G4D, PLA2G4E, PLA2G4F, PLA2G3, PLA2G5, PLA2G2A, PLA2G2D; Mus musculus Abhd3, Pla2g1b, Pla2g4a, Pla2g4b, Pla2g4c, Pla2g4d, Pla2g4e, Pla2g4f, Pla2g3, Pla2g5, Pla2g2a, Pla2g2c; Saccharomyces cerevisiae S288C LPL1; Escherichia coli K-12 pldA; Arabidopsis thaliana PLA2-ALPHA, PLA2-BETA, PLA2-GAMMA, PLA2-DELTA]: phosphatidylethanolamine + H2O = lysophosphatidylethanolamine + a fatty acid anion
   note: natural substrates, generic
   ids: KEGG R02053; MetaCyc RXN0-6725; BRENDA BS401654,BS92907
- phospholipase D (EC 3.1.4.4) [Homo sapiens ENPP2, PLD1, PLD2; Mus musculus Enpp2, Pld1, Pld2; Saccharomyces cerevisiae S288C SPO14; Arabidopsis thaliana PLDALPHA1, PLDALPHA2, PLDALPHA3, PLDALPHA4, PLDBETA1, PLDBETA2, PLDDELTA, PLDGAMMA1, PLDGAMMA2, PLDGAMMA3, PLDZETA1, PLPZETA2]: phosphatidylethanolamine + H2O = ethanolamine + phosphatidate
   note: natural substrates
   ids: KEGG R02051; BRENDA BS364671
- sphingomyelin phosphodiesterase (EC 3.1.4.12) [Homo sapiens SMPD1, ENPP7, SMPD3, SMPD4, SMPD2; Mus musculus Smpd1, Enpp7, Smpd3, Smpd4, Smpd5, Smpd2]; phospholipase C (EC 3.1.4.3) [Homo sapiens SMPD1, PHOSPHO1, SGMS1, SGMS2; Mus musculus Smpd1, Phospho1, Sgms1, Sgms2; Arabidopsis thaliana NPC4, NPC5]: phosphatidylethanolamine + H2O = diacylglycerol + ethanolamine phosphate
   note: natural substrates
   ids: KEGG R02052; SABIO-RK 2069; BRENDA BS370656
- phospholipase A1 (EC 3.1.1.32) [Homo sapiens ABHD3, DDHD1, LIPC, LIPG, LPL, PLA2G15, PLAAT1, PLAAT2, PLAAT3, PLAAT4, PLAAT5; Mus musculus Abhd3, Ddhd1, Lipc, Lipg, Lpl, Pla2g15, Plaat1, Plaat3, Plaat5; Escherichia coli K-12 pldA; Arabidopsis thaliana LCAT3, DAD1, DGL, PLIP1, PLIP2, PLIP3]: Phosphatidylethanolamine + H2O <=> 2-Acyl-sn-glycero-3-phosphoethanolamine + Fatty acid
   note: natural substrates, generic
   ids: KEGG R02054; MetaCyc RXN0-6952
- 1-acylglycerophosphocholine O-acyltransferase (EC 2.3.1.23) [Homo sapiens LPCAT4, MBOAT1, MBOAT2, LPCAT3, LPCAT1, LPCAT2, PRDX6; Mus musculus Lpcat4, Mboat1, Mboat2, Lpcat3, Lpcat1, Lpcat2, Prdx6; Saccharomyces cerevisiae S288C ALE1, SLC1; Arabidopsis thaliana LPEAT1, LPEAT2, LPCAT1, LPCAT2]: Phosphatidylethanolamine + CoA <=> 1-Acyl-sn-glycero-3-phosphoethanolamine + Acyl-CoA
   note: natural substrates
   ids: KEGG R04480
- alkaline phosphatase (EC 3.1.3.1) [Homo sapiens ALPP, ALPI, ALPG, ALPL; Mus musculus Iap, Alpg, Alpl; Saccharomyces cerevisiae S288C PHO8; Escherichia coli K-12 phoA; Bacillus subtilis subsp. subtilis str. 168 phoB, phoA, phoD]; acid phosphatase (EC 3.1.3.2) [Homo sapiens ACP7, ACP5, ACP1, ACP2, ACP3; Mus musculus Acp7, Acp5, Acp1, Acp2, Acp3; Saccharomyces cerevisiae S288C PHO3, PHO5, PHO11, PHO12, DIA3, LTP1; Escherichia coli K-12 aphA; Arabidopsis thaliana PAP10, PAP11, PAP12, PAP13, PAP15, PAP17, PAP18, PAP19, PAP20, PAP21, PAP22, PAP23]; phosphoethanolamine/phosphocholine phosphatase (EC 3.1.3.75) [Homo sapiens PHOSPHO1, ALPL; Mus musculus Phospho1, Alpl]; choline-sulfatase (EC 3.1.6.6): phosphocholine + H2O = choline + phosphate
   note: natural substrates
   ids: KEGG R06871; MetaCyc RXN-5647; SABIO-RK 6446; BRENDA BR48526
- galactolipase (EC 3.1.1.26) [Homo sapiens PNLIPRP2; Mus musculus Pnliprp2; Arabidopsis thaliana DGL, PLIP1, PLIP2, PLIP3]; phospholipase A1 (EC 3.1.1.32) [Homo sapiens ABHD3, DDHD1, LIPC, LIPG, LPL, PLA2G15, PLAAT1, PLAAT2, PLAAT3, PLAAT4, PLAAT5; Mus musculus Abhd3, Ddhd1, Lipc, Lipg, Lpl, Pla2g15, Plaat1, Plaat3, Plaat5; Escherichia coli K-12 pldA; Arabidopsis thaliana LCAT3, DAD1, DGL, PLIP1, PLIP2, PLIP3]; phospholipase A2 (EC 3.1.1.4) [Homo sapiens ABHD3, PLA2G1B, PLA2G4A, PLA2G4B, PLA2G4C, PLA2G4D, PLA2G4E, PLA2G4F, PLA2G3, PLA2G5, PLA2G2A, PLA2G2D; Mus musculus Abhd3, Pla2g1b, Pla2g4a, Pla2g4b, Pla2g4c, Pla2g4d, Pla2g4e, Pla2g4f, Pla2g3, Pla2g5, Pla2g2a, Pla2g2c; Saccharomyces cerevisiae S288C LPL1; Escherichia coli K-12 pldA; Arabidopsis thaliana PLA2-ALPHA, PLA2-BETA, PLA2-GAMMA, PLA2-DELTA]; lysophospholipase (EC 3.1.1.5) [Homo sapiens LIPC, ASPG, PLA2G4A, PLA2G4B, PLA2G4C, PLA2G15, PLB1, PNPLA6, PNPLA7, PNPLA8, PLA2G6; Mus musculus Lipc, Aspg, Pla2g4a, Pla2g4b, Pla2g4c, Pla2g15, Plb1, Pnpla6, Pnpla7, Pnpla8, Pla2g6; Saccharomyces cerevisiae S288C NTE1, PLB1, PLB2, PLB3; Escherichia coli K-12 pldB, tesA]: phosphatidylcholine + H2O = 1-acylglycerophosphocholine + a carboxylate
   note: natural substrates
   ids: KEGG R01313,R01315; MetaCyc PHOSPHOLIPASE-A2-RXN; SABIO-RK 1527; BRENDA BR15900,BS369720
- phospholipase A1 (EC 3.1.1.32) [Homo sapiens ABHD3, DDHD1, LIPC, LIPG, LPL, PLA2G15, PLAAT1, PLAAT2, PLAAT3, PLAAT4, PLAAT5; Mus musculus Abhd3, Ddhd1, Lipc, Lipg, Lpl, Pla2g15, Plaat1, Plaat3, Plaat5; Escherichia coli K-12 pldA; Arabidopsis thaliana LCAT3, DAD1, DGL, PLIP1, PLIP2, PLIP3]: phosphatidylcholine + H2O = 2-acylglycerophosphocholine + a fatty acid anion
   note: natural substrates, generic
   ids: KEGG R01316; MetaCyc PHOSPHOLIPASE-A1-RXN; BRENDA BS401650
- ethanolaminephosphotransferase (EC 2.7.8.1) [Homo sapiens CEPT1, SELENOI; Mus musculus Cept1, Selenoi; Saccharomyces cerevisiae S288C EPT1; Arabidopsis thaliana AAPT1, AAPT2]; diacylglycerol cholinephosphotransferase (EC 2.7.8.2) [Homo sapiens CEPT1, CHPT1; Mus musculus Cept1, Chpt1; Saccharomyces cerevisiae S288C CPT1, EPT1; Arabidopsis thaliana AAPT1, AAPT2]: CDP-ethanolamine + 1,2-diacyl-sn-glycerol = CMP + a phosphatidylethanolamine
   note: natural substrates
   ids: KEGG R02057; MetaCyc ETHANOLAMINEPHOSPHOTRANSFERASE-RXN; SABIO-RK 2074; BRENDA BR47990
- ethanolaminephosphotransferase (EC 2.7.8.1) [Homo sapiens CEPT1, SELENOI; Mus musculus Cept1, Selenoi; Saccharomyces cerevisiae S288C EPT1; Arabidopsis thaliana AAPT1, AAPT2]; diacylglycerol cholinephosphotransferase (EC 2.7.8.2) [Homo sapiens CEPT1, CHPT1; Mus musculus Cept1, Chpt1; Saccharomyces cerevisiae S288C CPT1, EPT1; Arabidopsis thaliana AAPT1, AAPT2]: CDP-choline + 1,2-diacyl-sn-glycerol = CMP + a phosphatidylcholine
   note: natural substrates
   ids: KEGG R01321; MetaCyc RXN-5781; SABIO-RK 1535; BRENDA BR47989
- CDP-diacylglycerol diphosphatase (EC 3.6.1.26) [Escherichia coli K-12 cdh]; CDP-diacylglycerol-serine O-phosphatidyltransferase (EC 2.7.8.8) [Saccharomyces cerevisiae S288C CHO1; Escherichia coli K-12 pssA; Bacillus subtilis subsp. subtilis str. 168 pssA]: CDP-diacylglycerol + H2O = CMP + phosphatidate
   note: natural substrates, generic
   ids: KEGG R01797; MetaCyc CDPDIGLYPYPHOSPHA-RXN; BRENDA BR22767
- ADP-ribose diphosphatase (EC 3.6.1.13) [Homo sapiens NUDT14, NUDT5, NUDT9; Mus musculus Nudt14, Nudt5, Nudt9; Saccharomyces cerevisiae S288C YSA1; Escherichia coli K-12 nudF; Arabidopsis thaliana At4g24730, NUDT10, NUDT14, NUDT23, NUDT2, NUDT4, NUDT6, NUDT7; Bacillus subtilis subsp. subtilis str. 168 nudF]; CDP-glycerol diphosphatase (EC 3.6.1.16) [Homo sapiens ADPRM; Mus musculus Adprm; Arabidopsis thaliana At4g24730]: CDP-glycerol + H2O = CMP + sn-glycerol 3-phosphate
   note: natural substrates
   ids: KEGG R00855; MetaCyc CDP-GLYCEROL-PYROPHOSPHATASE-RXN; SABIO-RK 1192; BRENDA BR22756,BS141224
- ethanolamine ammonia-lyase (EC 4.3.1.7) [Escherichia coli K-12 eutB, eutC]: ethanolamine = acetaldehyde + NH3
   note: natural substrates
   ids: KEGG R00749; MetaCyc ETHAMLY-RXN; BRENDA BR3429
- choline kinase (EC 2.7.1.32) [Homo sapiens CHKA, CHKB; Mus musculus Chka, Chkb; Saccharomyces cerevisiae S288C CKI1; Arabidopsis thaliana CK1, At1g74320, At4g09760]; ethanolamine kinase (EC 2.7.1.82) [Homo sapiens CHKA, CHKB, ETNK1, ETNK2; Mus musculus Chka, Chkb, Etnk1, Etnk2; Saccharomyces cerevisiae S288C EKI1; Arabidopsis thaliana EMB1187]: ATP + ethanolamine = ADP + O-phosphoethanolamine
   note: natural substrates
   ids: KEGG R01468; MetaCyc ETHANOLAMINE-KINASE-RXN; SABIO-RK 1644; BRENDA BR47808
-  (EC 4.3.3): Ethanolamine + Acetaldehyde <=> Diethanolamine
   note: natural substrates
   ids: KEGG R05381
- phosphatidylserine sn-1 acylhydrolase (EC 3.1.1.111) [Homo sapiens ABHD16B, DDHD1, PLA1A; Mus musculus Abhd16b, Ddhd1, Pla1a]; phospholipase A1 (EC 3.1.1.32) [Homo sapiens ABHD3, DDHD1, LIPC, LIPG, LPL, PLA2G15, PLAAT1, PLAAT2, PLAAT3, PLAAT4, PLAAT5; Mus musculus Abhd3, Ddhd1, Lipc, Lipg, Lpl, Pla2g15, Plaat1, Plaat3, Plaat5; Escherichia coli K-12 pldA; Arabidopsis thaliana LCAT3, DAD1, DGL, PLIP1, PLIP2, PLIP3]: Phosphatidylserine + H2O <=> 2-Acyl-sn-glycero-3-phosphoserine + Fatty acid
   note: natural substrates, generic
   ids: KEGG R04034; MetaCyc RXN-20542; BRENDA BR52930
- ethanolamine-phosphate phospho-lyase (EC 4.2.3.2) [Homo sapiens ETNPPL; Mus musculus Etnppl]: ethanolamine phosphate + H2O = acetaldehyde + NH3 + phosphate
   note: natural substrates
   ids: KEGG R00748; MetaCyc ETHANOLAMINE-PHOSPHATE-PHOSPHO-LYASE-RXN; SABIO-RK 1107; BRENDA BR16091
- 1-acylglycerol-3-phosphate O-acyltransferase (EC 2.3.1.51) [Homo sapiens ABHD5, GPAT2, GPAT3, LCLAT1, MBOAT2, LPCAT1, LPCAT2, AGPAT1, AGPAT2, AGPAT3, AGPAT4, AGPAT5; Mus musculus Abhd5, Gpat2, Gpat3, Lclat1, Lpcat1, Lpcat2, Agpat1, Agpat2, Agpat3, Agpat4, Agpat5, Pnpla3; Saccharomyces cerevisiae S288C ALE1, ICT1, LOA1, SLC1; Escherichia coli K-12 plsC, yihG; Arabidopsis thaliana At4g24160, LPAT1, LPAT2, LPAT3, LPAT4, LPAT5, LPEAT1]: acyl-CoA + 1-acyl-sn-glycerol 3-phosphate = CoA + 1,2-diacyl-sn-glycerol 3-phosphate
   note: natural substrates, generic
   ids: KEGG R02241; MetaCyc RXN-1623; BRENDA BR44053
-  (EC 2.3.1): Acyl-CoA + 1-Acylglycerophosphoinositol <=> CoA + 1-Phosphatidyl-D-myo-inositol
   note: natural substrates
   ids: KEGG R09034
-  (EC 2.3.1): Acyl-CoA + Monolysocardiolipin <=> CoA + Cardiolipin
   note: natural substrates
   ids: KEGG R09037
- sphingomyelin phosphodiesterase (EC 3.1.4.12) [Homo sapiens SMPD1, ENPP7, SMPD3, SMPD4, SMPD2; Mus musculus Smpd1, Enpp7, Smpd3, Smpd4, Smpd5, Smpd2]; phospholipase C (EC 3.1.4.3) [Homo sapiens SMPD1, PHOSPHO1, SGMS1, SGMS2; Mus musculus Smpd1, Phospho1, Sgms1, Sgms2; Arabidopsis thaliana NPC4, NPC5]: a phosphatidylcholine + H2O = 1,2-diacyl-sn-glycerol + phosphocholine
   note: natural substrates
   ids: KEGG R01312; MetaCyc PHOSPHOLIPASE-C-RXN; SABIO-RK 1526; BRENDA BR15957
- phospholipase D (EC 3.1.4.4) [Homo sapiens ENPP2, PLD1, PLD2; Mus musculus Enpp2, Pld1, Pld2; Saccharomyces cerevisiae S288C SPO14; Arabidopsis thaliana PLDALPHA1, PLDALPHA2, PLDALPHA3, PLDALPHA4, PLDBETA1, PLDBETA2, PLDDELTA, PLDGAMMA1, PLDGAMMA2, PLDGAMMA3, PLDZETA1, PLPZETA2]; sphingomyelin phosphodiesterase D (EC 3.1.4.41): a phosphatidylcholine + H2O = choline + a phosphatidate
   note: natural substrates
   ids: KEGG R01310; MetaCyc PHOSCHOL-RXN; SABIO-RK 1525; BRENDA BR15961
- alkaline phosphatase (EC 3.1.3.1) [Homo sapiens ALPP, ALPI, ALPG, ALPL; Mus musculus Iap, Alpg, Alpl; Saccharomyces cerevisiae S288C PHO8; Escherichia coli K-12 phoA; Bacillus subtilis subsp. subtilis str. 168 phoB, phoA, phoD]; acid phosphatase (EC 3.1.3.2) [Homo sapiens ACP7, ACP5, ACP1, ACP2, ACP3; Mus musculus Acp7, Acp5, Acp1, Acp2, Acp3; Saccharomyces cerevisiae S288C PHO3, PHO5, PHO11, PHO12, DIA3, LTP1; Escherichia coli K-12 aphA; Arabidopsis thaliana PAP10, PAP11, PAP12, PAP13, PAP15, PAP17, PAP18, PAP19, PAP20, PAP21, PAP22, PAP23]; phosphoethanolamine/phosphocholine phosphatase (EC 3.1.3.75) [Homo sapiens PHOSPHO1, ALPL; Mus musculus Phospho1, Alpl]; inorganic diphosphatase (EC 3.6.1.1) [Homo sapiens PPA2, PPA1, LHPP; Mus musculus Ppa2, Ppa1, Lhpp; Saccharomyces cerevisiae S288C PPA2, IPP1; Escherichia coli K-12 ppa; Arabidopsis thaliana PPA1, PPA2, PPA3, PPA4, PPA5, PPA6, PS2, At1g17710, TTM1, TTM2; Bacillus subtilis subsp. subtilis str. 168 ppaC, ppaX]: O-phosphoethanolamine + H2O = ethanolamine + phosphate
   note: natural substrates
   ids: KEGG R06870; MetaCyc RXN-7948; SABIO-RK 6445; BRENDA BR48525
- phosphatidylinositol deacylase (EC 3.1.1.52): 1-phosphatidyl-D-myo-inositol + H2O = 1-acylglycerophosphoinositol + a carboxylate
   note: natural substrates
   ids: KEGG R03360; BRENDA BR10669
-  (EC 3.1.1): Cardiolipin + H2O <=> Monolysocardiolipin + Fatty acid
   note: natural substrates
   ids: KEGG R09038
- diacylglycerol kinase (ATP) (EC 2.7.1.107) [Homo sapiens AGK, DGKA, DGKB, DGKD, DGKE, DGKG, DGKH, DGKI, DGKK, DGKQ, DGKZ; Mus musculus Agk, Dgka, Dgkb, Dgkd, Dgke, Dgkg, Dgkh, Dgki, Dgkq, Dgkz; Escherichia coli K-12 dgkA; Arabidopsis thaliana DGK1, DGK2, DGK3, DGK4, DGK5, DGK6, DGK7; Bacillus subtilis subsp. subtilis str. 168 dagK]; ceramide kinase (EC 2.7.1.138) [Homo sapiens AGK, CERK; Mus musculus Agk, Cerk; Arabidopsis thaliana CERK]; acylglycerol kinase (EC 2.7.1.94) [Homo sapiens AGK; Mus musculus Agk]: ATP + 1,2-diacyl-sn-glycerol = ADP + 1,2-diacyl-sn-glycerol 3-phosphate
   note: natural substrates
   ids: KEGG R02240; MetaCyc DIACYLGLYKIN-RXN; SABIO-RK 2211; BRENDA BR47721
Gene names in square brackets are Swiss-Prot proteins with that EC number.